# Astrophylline
KEGG compound C10131

[Properties]
* Formula: C19H26N2O
* Exact mass: 298.2045
* Mol weight: 298.42

[Classification]
* Phytochemical compounds > Alkaloids > Alkaloids derived from lysine > Piperidine alkaloids

[Cross-references]
* CAS: 5081-53-8
* PubChem: 12317
* ChEBI: 2901
* KNApSAcK: C00002022
* J-GLOBAL: J1.889.011I
